Organism: Homo sapiens

Causal relations, from stimulus to outcome:
FLT3 (Receptor-type tyrosine-protein kinase FLT3) [receptor] up-regulates the activity of ERK1/2 (protein family) (indirect).
  Evidence (PMID 30552988; Homo sapiens): Oncogenic, constitutively active mutants of FLT3 are known to be expressed in acute myeloid leukemia and to correlate with poor prognosis. Activation of the receptor mediates cell survival, cell proliferation and differentiation of cells. Several of the signal transduction pathways downstream of FLT3 have been shown to include various members of the SRC family of kinases (SFKs). They are involved in regulating the activity of RAS/ERK pathways through the scaffolding protein GAB2 and the adaptor protein SHC.

FLT3 [receptor] up-regulates the activity of AKT (protein family) (indirect).
  Evidence (PMID 16266983; Homo sapiens): We show that the presence of Flt3-ITD constitutively activates Akt (PKB), a key serine-threonine kinase within the phosphatidylinositol 3-kinase pathway.

FLT3 [receptor] represses the expression of CEBPA [nuclear factor] by transcriptional regulation (indirect).
  Evidence (PMID 16146838; Homo sapiens): Oncogenic mutations of Flt3 also result in the activation of aberrant signaling pathways, including strong activation of STAT5, induction of STAT target genes, and repression of myeloid transcription factors c/EBP-3 and Pu.1.

FLT3 [receptor] up-regulates the activity of STAT5A [nuclear factor] by phosphorylation at Tyr694 (LAKAVDGyVKPQIKQ).
  Evidence (PMID 17356133; Mus musculus, 32D cell): in vitro kinase assays revealed that STAT5 is a direct target of Flt3

NPM1 (Nucleophosmin) up-regulates the quantity of FBXW7 by binding.
  Evidence (PMID 18625840; Mus musculus, MEF cell): We report here that NPM regulates turnover of the c-Myc oncoprotein by acting on the F-box protein Fbw7 , a component of the E3 ligase complex involved in the ubiquitination and proteasome degradation of c-Myc. NPM was required for nucleolar localization and stabili- zation of Fbw7

NPM1 up-regulates the activity of CDKN2A by binding.
  Evidence (PMID 16199867; Mus musculus): The Arf-NPM interaction seems to be critical in regulating the stability of both proteins. Arf, in fact, induces polyubiquitination and degradation of NPM and inhibits its effects on ribogenesis (18). NPM, instead, protects Arf from degradation and, surprisingly, antagonizes its ability to inhibit cell division

NPM1 represses the expression of HOXA9 [nuclear factor] by transcriptional regulation.
  Evidence (PMID 30205049; Homo sapiens): In AML cells, NPM1 mutations result in abnormal cytoplasmic localization of the mutant protein (NPM1c); however, it is unknown whether NPM1c is required to maintain the leukemic state. Here, we show that loss of NPM1c from the cytoplasm, either through nuclear relocalization or targeted degradation, results in immediate downregulation of homeobox (HOX) genes followed by differentiation.

DNMT3A (DNA (cytosine-5)-methyltransferase 3A) represses the expression of CCND1 [nuclear factor] by transcriptional regulation (indirect).
  Evidence (PMID 19786833; Homo sapiens): Based on one of these publications, we here showed that the interaction of Dnmt3a with c-myc promote the specific methylation of CG dinucleotides localized in c-myc boxes of promoter regions of CDKN2a, CCND1 and TIMP2 genes. Acellular experiments corroborated and complemented these results by revealing that the specificity of consensus sequence for DNA methylation of Dnmt3a is increased in presence of c-myc.

DNMT3A represses the expression of MEIS1 [nuclear factor] by transcriptional regulation (indirect).
  Evidence (PMID 28288143; Homo sapiens): Our results indicate that, in the absence of mixed lineage leukemia fusions, an alternative pathway for engaging an oncogenic MEIS1-dependent transcriptional program can be mediated by DNMT3A mutations.Under these circumstances, those AML patients carrying the alteration in the DNA methyltransferase would undergo a hypomethylation event at the MEIS1 promoter that would lead to the overexpression of this key oncogene in leukemia.

CDKN2A (Tumor suppressor ARF) stabilizes TP53 [nuclear factor] (indirect).
  Evidence (PMID 12091906; Homo sapiens): P14/p19 ARF functions by antagonizing MDM2 and thereby stabilizing p53 (refs. 17,18). Thus, loss of p14/p19ARF impairs p53-mediated growth arrest and/or apoptosis in response to activated oncogenes

FBXW7 (F-box/WD repeat-containing protein 7) down-regulates the quantity of MYC [nuclear factor] by ubiquitination; acting in SCF-FBW7.
  Evidence (PMID 20852628; Homo sapiens): We now show that the F-box protein Fbw7 interacts with and thereby destabilizes c-Myc in a manner dependent on phosphorylation of MB1. Whereas wild-type Fbw7 promoted c-Myc turnover in cells, an Fbw7 mutant lacking the F-box domain delayed it.

FBXW7 destabilizes MYC [nuclear factor] by ubiquitination; target modified by phosphorylation:Ser62.
  Evidence (PMID 15103331; Homo sapiens, HEK-293 cell): We now show that the F-box protein Fbw7 interacts with and thereby destabilizes c-Myc in a manner dependent on phosphorylation of MB1

ERK1/2 (protein family: MAPK3, MAPK1) stabilizes MYC [nuclear factor] by phosphorylation at Ser62 (LLPTPPLsPSRRSGL).
  Evidence (PMID 11018017; Rattus norvegicus, embryonic fibroblast): Phosphorylation of Ser 62 is required for Ras-induced stabilization of Myc, likely mediated through the action of ERK.

ERK1/2 (protein family) stabilizes BCL2 by phosphorylation at Ser87 (AAAGPALsPVPPVVH), Thr56 (FSSQPGHtPHPAASR).
  Evidence (PMID 10669763; Homo sapiens, HeLa cell): The results of this study reveal the following novel findings: destruction of the three putative MAP kinase sites at positions 56, 74, and 87 results in ubiquitination and subsequent degradation of the protein. Progressive inactivation of these MAP kinase sites revealed that Bcl-2 stability is mainly regulated by phosphorylation at Thr74 and Ser87, with Ser87 phosphorylation playing a predominant role. TNF-α or the MAP kinase-specific inhibitor PD98059 diminishes Ser87 phosphorylation of Bcl-2 in vivo, while activated ERK2 induces phosphorylation of Bcl-2 in vivo and in vitro.
  Evidence (PMID 10669763; Homo sapiens): The results of this study reveal the following novel findings: destruction of the three putative MAP kinase sites at positions 56, 74, and 87 results in ubiquitination and subsequent degradation of the protein. Progressive inactivation of these MAP kinase sites revealed that Bcl-2 stability is mainly regulated by phosphorylation at Thr74 and Ser87.

ERK1/2 (protein family) down-regulates ETV6 [nuclear factor] by phosphorylation at Ser213 (DNMIRRLsPAERAQG).
  Evidence (PMID 15060146; Mus musculus, NIH-3T3 cell): Leukemia-related transcription factor TEL is negatively regulated through extracellular signal-regulated kinase-induced phosphorylation. Overexpressed TEL becomes phosphorylated in vivo by activated ERK. TEL is also directly phosphorylated in vitro by ERK. The inducible phosphorylation sites are Ser(213) and Ser(257).

AKT (protein family: AKT1, AKT2, AKT3) down-regulates the activity of GSK3B by phosphorylation at Ser9 (SGRPRTTsFAESCKP).
  Evidence (PMID 23552696; Homo sapiens): Active AKT, a common mediator of cell survival signals induced by radiation through multiple intracellular signaling pathways,11, 12 suppresses apoptosis. AKT positively regulates cyclin D1 expression through inactivation of glycogen synthase kinase 3_ (GSK3_). The AKT-mediated phosphorylation of glycogen synthase kinase 3_ on serine9 decreases its kinase activity for Thr286 of cyclin D1, which inhibits the nuclear export and the cytoplasmic proteasomal degradation of cyclin D1

MEIS1 (Homeobox protein Meis1) [nuclear factor] up-regulates Proliferation (phenotype) (indirect).
  Evidence (PMID 19109563; Homo sapiens, leukemia cell): These results show that MEIS1 expression is important for MLL-rearranged leukemias and suggest that MEIS1 promotes cell-cycle entry.Flow cytometric analysis of PI-stained nuclei showed that Meis1 knockdown led to a cell-cycle arrest in the G0/G1 phase.

MEIS1 [nuclear factor] down-regulates Differentiation (phenotype) (indirect).
  Evidence (PMID 14701735; Homo sapiens, hematopoietic stem cell): Here we demonstrate that MLL-ENL immortalizes cells mainly through inducing a reversible block on myeloid differentiation that is dependent on upregulation of Hoxa9 and Meis1 and that enforced expression of these two genes is sufficient to substitute for MLL-ENL function.

CCND1 (G1/S-specific cyclin-D1) [nuclear factor] up-regulates Proliferation (phenotype) (indirect).
  Evidence (PMID 11731443; Homo sapiens, hepatocyte): Cyclin D1 regulates mitogen-dependent progression through G1 phase in cultured cells, and its overexpression in malignant cells is thought to contribute to autonomous proliferation in vivo.

HOXA9 (Homeobox protein Hox-A9) [nuclear factor] up-regulates the activity of MEIS1 [nuclear factor] by binding.
  Evidence (PMID 9343407; in vitro; 2): We now show that the Hoxa-9 protein physically interacts with Meis1 proteins. Hox proteins from the other AbdB-like paralogs, Hoxa-10, Hoxa-11, Hoxd-12, and Hoxb-13, also form DNA binding complexes with Meis1b. DNA binding complexes formed by Meis1 with Hox proteins dissociate much more slowly than DNA complexes with Meis1 alone, suggesting that Hox proteins stabilize the interactions of Meis1 proteins with their DNA targets.

STAT5A (Signal transducer and activator of transcription 5A) [nuclear factor] up-regulates Proliferation (phenotype) (indirect).
  Evidence (PMID 15353555; Homo sapiens, culture condition:CD34+ cell): Here we report that a persistent activation of STAT5A in human CD34+ cells results in enhanced self-renewal. STAT5A drives the expression of a number of proto-oncogenes and cytokines in human CD34+ cells, as well as a number of erythroid-specific genes, favoring erythroid over myeloid differentiation and providing a long-term proliferative advantage for erythroid progenitors.
  Evidence (PMID 20535135; Homo sapiens, mast cell): Specifically, SCF-induced activation of JAK2 in human mast cells has been shown to activate STAT5 and STAT6. STAT5 contributes to mast cell homeostasis, by mediating proliferation, survival, and mediator release.
  Evidence (PMID 10072077; Homo sapiens): Here, we demonstrate that, while lymphoid development is normal, Stat5a/b mutant peripheral T cells are profoundly deficient in proliferation and fail to undergo cell cycle progression or to express genes controlling cell cycle progression

CEBPA (CCAAT/enhancer-binding protein alpha) [nuclear factor] down-regulates SOX4 [nuclear factor] by transcriptional regulation.
  Evidence (PMID 24183681; Homo sapiens): In summary, our data demonstrate that C/EBPα negatively regulates Sox4 transcription via direct DNA-binding.

CEBPA [nuclear factor] up-regulates Differentiation (phenotype) (indirect).
  Evidence (PMID 16319681; Homo sapiens, myeloid progenitor cell): The transcription factor C/EBPalpha controls differentiation and proliferation in normal granulopoiesis in a stage-specific manner. Loss of C/EBPalpha function in myeloid cells in vitro and in vivo leads to a block to myeloid differentiation similar to that which is observed in malignant cells from patients with acute myeloid leukemia. The finding of C/EBPalpha alterations in subgroups of acute myeloid leukemia patients suggests a direct link between critically decreased C/EBPalpha function and the development of the disorder.

BCL2 (Apoptosis regulator Bcl-2) down-regulates Apoptosis (phenotype) (indirect).
  Evidence (PMID 1286168; Homo sapiens): Bcl-2 functions to inhibit apoptosis in a variety of in vitro and in vivo experiments, suggesting interference with a central mechanism of apoptosis

GSK3B (Glycogen synthase kinase-3 beta) down-regulates CCND1 [nuclear factor] by phosphorylation at Thr286 (EEVDLACtPTDVRDV).
  Evidence (PMID 16504004; Homo sapiens, breast cancer cell): Phosphorylation of cyclin d1 on a single threonine residue near the carboxyl terminus (thr-286) positively regulates proteasomal degradation of d1. Now, we demonstrate that glycogen synthase kinase-3beta (gsk-3beta) phosphorylates cyclin d1 specifically on thr-286, thereby triggering rapid cyclin d1 turnover now, we demonstrate that glycogen synthase kinase-3beta (gsk-3beta) phosphorylates cyclin d1 specifically on thr-286, thereby triggering rapid cyclin d1 turnover.

GSK3B destabilizes MYC [nuclear factor] by phosphorylation at Thr58 (KKFELLPtPPLSPSR).
  Evidence (PMID 14563837; Homo sapiens): Conversely, overexpression of gsk-3 alpha or gsk-3 beta enhances thr-58 phosphorylation and ubiquitination of c-myc

MYC (Myc proto-oncogene protein) [nuclear factor] up-regulates Proliferation (phenotype) (indirect).
  Evidence (PMID 9552384; Homo sapiens): C-myc has emerged as one of the central regulators of mammalian cell proliferation.

TP53 (Cellular tumor antigen p53) [nuclear factor] down-regulates the activity of BCL2 by binding.
  Evidence (PMID 19007744; Homo sapiens; Cytosolic p53): Mechanistic insights into the mitochondrial function of wtp53 came when it was realized that mitochondrially translocated p53 interacts directly with members of the Bcl-2 family, which are central in governing the induction of mitochondrial outer membrane permeabilization. In response to stress, wtp53 interacts with and neutralizes the anti-apoptotic members Bcl-xL and Bcl-2. This interaction stimulates MOMP and subsequent apoptosis

TP53 [nuclear factor] up-regulates Apoptosis (phenotype) (indirect).
  Evidence (PMID 24212651; Homo sapiens): P53 is a nuclear transcription factor with a pro-apoptotic function

ETV6 (Transcription factor ETV6) [nuclear factor] up-regulates Differentiation (phenotype) (indirect).
  Evidence (PMID 15958056; Homo sapiens, UT-7 cell, B-lymphoblastoid cell line): We thus conclude that TEL is also an accelerator for erythroid differentiation upon cytokine stimulation in human hematopoietic cells. We demonstrated in the present study that TEL accelerates erythroid differentiation induced by a physiological cytokine EPO in human leukemia cell line UT-7/GM.

SOX4 (Transcription factor SOX-4) [nuclear factor] up-regulates Proliferation (phenotype) (indirect).
  Evidence (PMID 24183681; Homo sapiens, acute myeloid leukemia cell): These data demonstrate an HSC cell intrinsic role for Sox4 on proliferation induced by loss of C/EBPα.

Genes: AKT1, AKT2, AKT3, BCL2, CCND1, CDKN2A, CEBPA, DNMT3A, ETV6, FBXW7, FLT3, GSK3B, HOXA9, MAPK1, MAPK3, MEIS1, MYC, NPM1, SOX4, STAT5A, TP53

Pathway: Triple mutant AML
SIGNOR pathway: SIGNOR-NPM1-FLT3-DNMT3A